Hallmark features of cellular senescence
The right time for senescence. Diogo Paramos-de-Carvalho, et al. eLife. 2021;10:e72449. PMC8580479, F1

Cells may be induced to senesce by different stimuli, including telomere erosion, oncogene activation (oncogene-induced senescence [OIS]), DNA damage, oxidative stress, irradiation, chemotherapy, induced pluripotent stem cell (iPSC) reprogramming, developmental cues, and tissue damage. These stresses trigger the upregulation of key cell cycle inhibitors, namely p16INK4a, p21CIP1, p53, p15INK4b, p14ARF, and p27KIP1, leading to a permanent cell cycle arrest (either in G1 or G2 phase). BCL-2 and PI3K/AKT anti-apoptotic pathways also become upregulated, bestowing senescent cells (SCs) with resistance to apoptotic cues. Other phenotypic alterations include an enlarged cell size (up to 2.5 times the normal counterpart) and metabolic changes such as mitochondrial and lysosomal expansion, which increase the production of reactive oxygen species (ROS) as well as the activity of lysosomal senescence-associated β-galactosidase (SA-β-gal, detected at pH 6.0). ROS accumulation induces protein aggregates which crosslink with sugars and lipids and form insoluble lipofuscin aggresomes. Autophagy rate is increased during the early senescence programme but is highly compromised in later stages. SCs are characterized by a complex senescence-associated secretory phenotype (SASP) that comprises a plethora of different growth factors, cytokines, chemokines, proteases, and matrix components. Primary transcriptional activators of the SASP include nuclear factor kappa B (NF-κB), CCAAT/enhancer binding protein β (c/EBPβ), and mammalian target of rapamycin (mTOR). SASP factors, such as IL-6, IL-8, Gro-α, IGFBP-7, and PAI-1, reinforce the senescence programme in an autocrine manner, while others, like ROS, IFN-γ, TGF-β, IL-1α, VEGF, CCL2, and CCL20, induce paracrine senescence in neighbouring cells. Upon the initiation of the senescence programme, the chromatin suffers deep modifications towards the repression of proliferation-related genes and the stimulation of SASP-related genes. This results in the appearance of DNA segments with chromatin alterations reinforcing senescence (DNA-SCARS) as well as senescence-associated heterochromatic foci (SAHF). Chromatin alterations are accompanied by a downregulation of lamin B1, a major component of the nuclear lamina, compromising its integrity and leading to the extravasation of chromatin fragments into the cytosol. Cytosolic chromatin fragments (CCFs) are recognized by cyclic GMP-AMP synthase (cGAS) which, in turn, triggers the activation of stimulator of interferon genes (STING). The cGAS-STING pathway stimulates pro-inflammatory SASP responses through upregulation of NF-κB. Recent studies suggest that urokinase-type plasminogen activator receptor (uPAR), a cell-surface protein, is also broadly expressed during senescence. The biomarkers in bold represent the most common hallmark features of cellular senescence. None of these hallmarks is exclusively specific and their manifestation can diverge according to the nature of the senescence trigger, the cell/tissue type and time of the senescence programme.

Possible Homo sapiens genes, matched automatically to the figure's text: PSC, CCL2, CCL20, MTOR
Possible Mus musculus genes, matched automatically to the figure's text: Ccl2, Ccl20, Igfbp7, Mtor
